Curated chemical-gene interactions, Comparative Toxicogenomics Database
Organism: Rattus norvegicus

The compound results in increased phosphorylation of protein:
- Ntrk1, Ntrk2 (PMID 23189969)

Interactions in context:
- the compound inhibits the reaction [Rotenone results in decreased expression of BDNF protein] (PMID 23189969)
- staurosporine aglycone inhibits the reaction [the compound inhibits the reaction [Rotenone results in decreased expression of BDNF protein]] (PMID 23189969)
- the compound inhibits the reaction [Methylprednisolone results in increased expression of FOXO1 protein] (PMID 38336255)
- [the compound co-treated with Hydrogen Peroxide] affects the localization of NFE2L2 protein (PMID 31412289)
- the compound inhibits the reaction [Rotenone results in decreased expression of NGF protein] (PMID 23189969)
- staurosporine aglycone inhibits the reaction [the compound inhibits the reaction [Rotenone results in decreased expression of NGF protein]] (PMID 23189969)
- the compound inhibits the reaction [Rotenone results in decreased phosphorylation of NTRK1 protein] (PMID 23189969)
- staurosporine aglycone inhibits the reaction [the compound results in increased phosphorylation of NTRK1 protein] (PMID 23189969)
- the compound inhibits the reaction [Rotenone results in decreased phosphorylation of NTRK2 protein] (PMID 23189969)
- staurosporine aglycone inhibits the reaction [the compound results in increased phosphorylation of NTRK2 protein] (PMID 23189969)

Effects on cell and tissue processes:
- the compound inhibits the reaction [Hydrogen Peroxide results in increased apoptotic process], in PC12 Cells (PMID 23189969)
- the compound inhibits the reaction [Rotenone results in increased cell death], in Embryo, Mammalian, Neurons, Cells, Cultured (PMID 23189969)
- the compound inhibits the reaction [Rotenone results in increased hydrogen peroxide biosynthetic process], in Embryo, Mammalian, Neurons, Cells, Cultured (PMID 23189969)
- the compound inhibits the reaction [Methylprednisolone results in increased positive regulation of apoptotic process], in Femur Head (PMID 38336255)

Compound: echinacoside (MeSH C060297)
